Pathway figure: PI3K/Akt/mTOR signaling pathway and the respective inhibitors used in TNBC
Paper: The PI3K/Akt/mTOR Signaling Pathway in Triple-Negative Breast Cancer: A Resistance Pathway and a Prime Target for Targeted Therapies. Ali Hassan, et al. Cancers (Basel). 2025 Jul;17(13). PMC12248877, F1
Text mining of the figure suggests these Homo sapiens genes: MTOR, PDK1, PTEN

Caption: PI3K/Akt/mTOR signaling pathway and the respective inhibitors used in TNBC. The corresponding receptor activates PI3K in dimerized form (p85 and p110 subunits). Activated PI3K phosphorylates PIP2 to PIP3, activating the Akt signaling cascade, which in turn phosphorylates mTOR. PTEN is the main natural inhibitor of this signaling pathway, acting upstream of PDK1. PI3K inhibitors are represented by pan-pi3k inhibitors (buparlisib, pictilisib and copanlisib) and isoform-specific PI3K inhibitors (taselisib, alpelisib and eganelisib). Akt inhibitors are divided between ATP-competitive inhibitors (capivasetib and ipavasertib) and allosteric inhibitors (MK-2206). mTOR inhibitors are divided between allosteric inhibitors (rapamycin, everolimus and temsirolimus) and ATP-competitive inhibitors (TAK-228). Finally, PI3K/mTOR inhibitor are represented by gedatolisib and samotolisib
